Organism: Homo sapiens

Regulation collected from pathway and interaction resources:
[this gene product] ([this gene product]) acts on [this gene product] [HINT, Kinexus, PhosphoSite, iPTMnet; PMID 15319445, 17726107, 18082144, 34333981, 16968750]
PRKCZ (Protein kinase C zeta type) inhibits [this gene product] [PhosphoSite, SIGNOR, iPTMnet; PMID 15084291, 15174125, 21983960, 23312004, 24719451]
PIM1 (Serine/threonine-protein kinase pim-1) inhibits [this gene product] [HINT, Kinexus, Lit-BM-17, PhosphoSite, SIGNOR, iPTMnet; PMID 15319445, 32707033, 33961781, 26186194]
STK11 (Serine/threonine-protein kinase STK11) activates [this gene product] [Kinexus, PhosphoNetworks, PhosphoSite, SIGNOR, dbPTM, iPTMnet, phosphoELM; PMID 14976552, 17192257, 12879020, 19369195]
PRKCQ (Protein kinase C theta type) acts on [this gene product] [HPRD, PhosphoPoint, SPIKE; PMID 8816492, 17363905]
Signalling regulators without a cited paper, each acts on [this gene product]: PRKACA [PhosphoSite, iPTMnet, phosphoELM]; PRKCI [PhosphoSite, iPTMnet]
RBPJ (Recombining binding protein suppressor of hairless) induces transcription of [this gene product] [TFactS; PMID 15979417]
TP63 (Tumor protein 63) induces transcription of [this gene product] [HTRI, HTRIdb, JASPAR, PAZAR, DoRothEA confidence C; PMID 17521434]
Phosphorylation at Thr90 by PIM1 [PhosphoSite, SIGNOR; PMID 15319445]
Phosphorylation at Thr95 by PIM1 [KEA, PhosphoSite, SIGNOR; PMID 15319445]
Phosphorylation at Ser96 by PIM1 [KEA, PhosphoSite, SIGNOR; PMID 15319445]
Phosphorylation at Thr211 by STK11 [PhosphoNetworks, PhosphoSite, SIGNOR, dbPTM, phosphoELM; PMID 12879020, 14976552, 17192257, 19369195]
Phosphorylation at Ser215 by STK11 [PhosphoSite, SIGNOR, phosphoELM; PMID 12879020]
Phosphorylation at Thr234 by STK11 [KEA, phosphoELM; PMID 14976552, 17192257]
Phosphorylation at Ser238 by STK11 [KEA; PMID 14976552]
Phosphorylation at Thr507 by PRKACA [PhosphoSite, phosphoELM]
Phosphorylation at Thr564 by PRKCZ [PhosphoSite, SIGNOR; PMID 15084291]; PRKCI [PhosphoSite]
Phosphorylation at Ser598 by [this gene product] [HPRD, PhosphoSite]
Phosphorylation at Ser601 by [this gene product] [HPRD, PhosphoSite, phosphoELM]
Phosphorylation at Thr602 by [this gene product] [PhosphoSite]
Phosphorylation at Ser606 by [this gene product] [PhosphoSite]
Phosphorylation at Thr625 by [this gene product] [KEA; PMID 15319445]
Phosphorylation at Ser629 by [this gene product] [KEA; PMID 15319445]
Binding partners, no direction known: RPS27A [DIP, Lit-BM-17; PMID 17726107]; UBA52 [DIP, Lit-BM-17; PMID 17726107]; UBB [DIP, Lit-BM-17; PMID 17726107]; UBC [DIP, Lit-BM-17; PMID 17726107]; YWHAE [HINT, IntAct, SPIKE; PMID 32707033, 35271311, 36931259, 17145710]; YWHAH [HINT, IntAct; PMID 14676191, 16959763, 32707033, 33961781, 35271311, 36931259]; YWHAQ [HINT, IntAct, SPIKE; PMID 15161933, 17353931, 32707033, 33961781, 35271311, 36931259, 17145710]; YWHAZ [HINT, HPRD, IntAct, Lit-BM-17, SPIKE; PMID 14676191, 15161933, 16306228, 16959763, 25852190, 32707033, 33961781, 35271311, 36931259, 16968750, 20642453, 26496610, 17145710]

Intercellular roles and location: intracellular, plasma membrane, receptor, transmembrane

Target: MARK3
Identifier: P27448
Protein name: MAP/microtubule affinity-regulating kinase 3